Type: protein
Organism: Homo sapiens

Curated causal relations that act on it:
- ABCA1 (Phospholipid-transporting ATPase ABCA1) up-regulates the activity of [this protein] by binding.
  Evidence (PMID 17205124; Homo sapiens, HeLa cell): ABCA1 and [this protein] interact during engulfment. [this protein] function can be modulated by the ATP binding cassette transporter ABCA1, ortholog to CED-7. by the combined use of cellular and biochemical approaches we provide evidence that ABCA1 and [this protein] interact at the molecular level.
- SRC (Proto-oncogene tyrosine-protein kinase Src) up-regulates the activity of [this protein] by phosphorylation.
  Evidence (PMID 23954233; Homo sapiens): Our data suggest that c-Src augments the phosphorylation of [this protein] and helps form a signaling complex. These results indicate that overexpressed [this protein] is phosphorylated by c-Src.

Regulated entity: MEGF10
Identifier: Q96KG7
Protein name: Multiple epidermal growth factor-like domains protein 10